# Alcaftadine H1-Antihistamine Immune Response Action Pathway (SMP0175095, PW176782)

Organism: Homo sapiens
Category: Metabolite Pathway / Drug Action

## Summary
Alcaftadine is a H1 histamine receptor antagonist for ophthalmic use to prevent itching associated with allergic conjunctivitis. H1-antihistamines interfere with the agonist action of histamine at the H1 receptor and are administered to attenuate inflammatory process in order to treat conditions such as allergic rhinitis, allergic conjunctivitis, and urticaria. H1-antihistamines act on H1 receptors in T-cells to inhibit the immune response, in blood vessels to constrict dilated blood vessels, and in smooth muscles of lungs and intestines to relax those muscles. H1-antihistamines interfere with the agonist action of histamine at the H1 receptor and are administered to attenuate inflammatory process in order to treat conditions such as allergic rhinitis, allergic conjunctivitis, and urticaria. Reducing the activity of the NF-κB immune response transcription factor through the phospholipase C and the phosphatidylinositol (PIP2) signalling pathways also decreases antigen presentation and the expression of pro-inflammatory cytokines, cell adhesion molecules, and chemotactic factors. Furthermore, lowering calcium ion concentration leads to increased mast cell stability which reduces further histamine release. First-generation antihistamines readily cross the blood-brain barrier and cause sedation and other adverse central nervous system (CNS) effects (e.g. nervousness and insomnia). Second-generation antihistamines are more selective for H1-receptors of the peripheral nervous system (PNS) and do not cross the blood-brain barrier. Consequently, these newer drugs elicit fewer adverse drug reactions.

## Proteins
Nuclear factor NF-kappa-B p105 subunit (NFKB1, P19838); Inositol 1,4,5-trisphosphate receptor type 1 (ITPR1, Q14643); Protein kinase C alpha type (PRKCA, P17252); Voltage-dependent P/Q-type calcium channel subunit alpha-1A (CACNA1A, O00555); Voltage-dependent L-type calcium channel subunit beta-1 (CACNB1, Q02641); Voltage-dependent calcium channel subunit alpha-2/delta-2 (CACNA2D2, Q9NY47); Histamine H1 receptor (HRH1, P35367); Phospholipase

## Genes in the diagram
PRKCB, GNAQ, PLCB1

## Compounds and other labels in the diagram
Alcaftadine; Antigen; Calcium; diacylglycerol; Histamine; Inhibition; Inositol 1,4,5-trisphosphate; Phosphatidylinositol 4,5-bisphosphate; Protein

## References
PMID 22035879, PMID 7913608, PMID 2174351, PMID 29126136, PMID 11118617, PMID 10760467, PMID 9628581, PMID 7945203, PMID 7852357, PMID 7500840, PMID 11176968, PMID 10049321, PMID 8898206, PMID 1385409, PMID 1309651, PMID 7916667, PMID 9880589, PMID 10766861